S15 regulon
Vibrio parahaemolyticus RIMD 2210633, RegPrecise 3

Biological process: Ribosome biogenesis
Regulator family: RF00114
Regulog: S15 - Vibrionales
Regulator type: RNA regulatory element
Size: 1 genes in 1 operons
Method: comparative genomics reconstruction; positions are relative to the first gene's start codon

Regulated operons:
Operon rpsO
  Element: TCGTGTCGGCTGAAT... at -64 (score 91.5)
  rpsO (VP2453): SSU ribosomal protein S15p (S13e)
